Organism: Homo sapiens
Category: Metabolite Pathway / Drug Action

Summary:
Dalteparin is a heparin with a low molecular weight (LMWH), an anticoagulant that can be safely used in the majority of pregnant women. It binds to antithrombin III, inhibiting the formation of Xa and thrombin. After being administered subcutaneous doses majority of it is completely absorbed, and metabolized by the liver at sites of biotransformation through desulphatation and depolymerization. It is eliminated through the kidneys, urine, gastrointestinal tract and liver. Caution should be taken as overdose can lead to hemorrhages, osteopenia, thrombocytopenia, alopecia, angioedema, and anaphylactic reactions such as skin rash or necrosis. Dalteparin can interact with herbs and supplements, avoid those with anticoagulant and antiplatelet activity such as garlic, ginger, bilberry, danshen, piracetam and ginkgo biloba.

Proteins:
Antithrombin-III (SERPINC1, P01008); Coagulation factor X (F10, P00742); Prothrombin (F2, P00734); Fibrinogen alpha chain (FGA, P02671); Fibrinogen beta chain (FGB, P02675); Fibrinogen gamma chain (FGG, P02679)

Compounds and other labels in the diagram:
Calcium; Inhibition

References:
PMID 6367579, PMID 6997743, PMID 2559484, PMID 6688357, PMID 2990550, PMID 14702039, PMID 6298709, PMID 6572945, PMID 8476848, PMID 1902434, PMID 3768336, PMID 15489334

Pathway: Dalteparin Action Pathway (SMP0126160)